# The Uncharacterized Archaeal Family 2 of 7 TMSs (Ar2-7) Family (TC 9.B.289)

Transporter Classification Database family. Class 9: Incompletely Characterized Transport Systems; subclass 9.B: Putative transport proteins.

The Uncharacterized Archaeal Family 2 of 7 TMSs (Ar2-7) Family

This is a small family of proteins found only in archaea of the Asgard superfamily of archaea.